2-C-methyl-D-erythritol 4-phosphate cytidylyltransferase, chloroplastic (ISPD, UniProt P69834)

Organism: Arabidopsis thaliana
EC: 2.7.7.60

Function:
Enzyme of the plastid non-mevalonate pathway for isoprenoid biosynthesis that catalyzes the formation of 4-diphosphocytidyl-2-C-methyl-D-erythritol from CTP and 2-C-methyl-D-erythritol 4-phosphate (MEP). Is essential for chloroplast development and required for pigments and gibberellins biosynthesis.

Reactions catalysed:
2-C-methyl-D-erythritol 4-phosphate + Cytidine triphosphate + Hydrogen Ion => 4-(cytidine 5'-diphospho)-2-C-methyl-D-erythritol + Pyrophosphate